Manganese Oxidation

ModelSEED biochemistry holds 4 reactions in this class.

Broader classes: Inorganic Nutrient Metabolism; Degradation/Utilization/Assimilation

Pathways whose reactions all fall in this class (2):
- manganese oxidation I (3 reactions)
- manganese oxidation II (2 reactions)